Type: small molecule
Organism: Homo sapiens

Targets:
[this small molecule] up-regulates the activity of IFNAR2 by chemical activation. PMID 15898717

Regulator: G8RGG88B68
Identifier: SID:135317436